islet cell auto antigen 1
KEGG ortholog K19863
Symbol: ICA1

Pathways
- Type I diabetes mellitus (map04940)

Genes in model organisms
- Homo sapiens (human): ICA1
- Mus musculus (house mouse): Ica1
- Drosophila melanogaster (fruit fly): ICA69
- Caenorhabditis elegans (nematode): ric-19
- Rattus norvegicus (rat): Ica1
- Danio rerio (zebrafish): ica1

References
- Spitzenberger F et al. Islet cell autoantigen of 69 kDa is an arfaptin-related protein associated with the Golgi complex of insulinoma INS-1 cells. J Biol Chem 278:26166-73 (2003) doi:10.1074/jbc.M213222200
